Endogenous small interfering RNAs in animals
Endogenous small interfering RNAs in animals. Katsutomo Okamura, et al. Nat Rev Mol Cell Biol. ;9(9):673-678. PMC2729316, F2

These are mediated by Piwi-class Argonaute proteins (ovals), a | The Piwi-interacting (pi)RNA pathway operates in the Drosophila melanogaster and vertebrate germ line. A ‘ping-pong’ strategy amplifies piRNAs from complementary transcripts, in which the slicer activity of Piwi proteins (Piwi, Aubergine (AUB) and AGO3 in D. melanogaster) reciprocally define piRNA 5′ ends. The mechanism that defines the 3′ ends of piRNAs is not known. A conserved role of the piRNA pathway is to restrict transposon activity in the germ line; however, there might be other roles for abundant non-transposon-derived piRNAs that are found in mammals, b | Nematode 21U RNAs might be a functional analogue of piRNAs. These 21-nucleotide RNAs begin with U and are produced from genomic loci with a characteristic upstream motif (CTGTTTCA), and they are bound by the Piwi protein PRG-1. The details of 21U biogenesis and function are unclear, but 21Us are linked to spermatogenesis and control of Tc3 transposition. 2Ome, 2′-O-methyl group.

Possible Drosophila melanogaster genes, matched automatically to the figure's text: aub, piwi, AGO3
